SON (SON DNA binding protein)
Signalling relations curated in SPIKE. Organism: Homo sapiens.

- Interacts with: SNIP1 (Y2H) [PMID 15231748]; PRPF40A (IP) [PMID 15231748, 16713569]; YWHAG (Y2H) [PMID 15324660, 17145710, 17353931]; YWHAB [PMID 15324660]; FYN (IP) [PMID 16713569]; TRIP6 (IP) [PMID 16713569]